MNXR105740: Y+LAT2 Utilized transport

Reaction: L-leucine (MNXM1106761) [side 1] + L-valine (MNXM199) [side 2] + Na(+) (MNXM27) [side 1] = L-leucine (MNXM1106761) [side 2] + L-valine (MNXM199) [side 1] + Na(+) (MNXM27) [side 2]
Mass and charge balanced. Transport between compartments.
Compounds:
- L-leucine (MNXM1106761; chebi:57427), C6H13NO2, charge 0, SMILES CC(C)C[C@H]([NH3+])C(=O)[O-]
- L-valine (MNXM199; chebi:57762), C5H11NO2, charge 0, SMILES CC(C)[C@H]([NH3+])C(=O)[O-]
- Na(+) (MNXM27; chebi:29101), Na, charge 1, SMILES [Na+]

The same reaction in each source database:
- BiGG r1818 (Y+LAT2 Utilized transport): L-Leucine [cytosol] + Sodium [cytosol] + L-Valine [extracellular] = L-Valine [cytosol] + L-Leucine [extracellular] + Sodium [extracellular]
- VMH r1818: Sodium [extracellular] + L-leucine [extracellular] + L-valine [cytosol] => Sodium [cytosol] + L-leucine [cytosol] + L-valine [extracellular]
